gibberellin biosynthesis V

Organisms with evidence: Oryza sativa, Triticum aestivum
Source: MetaCyc

Steps:
1. gibberellin A20 + oxygen + a reduced unknown electron carrier => gibberellin A5 + 2 H2O + an oxidized unknown electron carrier (EC 1.14.11.-; RXN-14317)
   enzyme: GA20 2,3-desaturase [Oryza sativa], encoded by GA3ox1 (Q94IE3)
   enzyme: GA20 2,3-desaturase [Triticum aestivum], encoded by GA3ox2-1 (Q3I411)
2. gibberellin A5 + oxygen + 2-oxoglutarate => gibberellin A3 + succinate + CO2 (EC 1.14.11.-; RXN-14318)
   enzyme: GA5 3β-hydroxylase [Triticum aestivum], encoded by GA3ox2-1 (Q3I411)
   enzyme: GA5 3β-hydroxylase [Oryza sativa], encoded by GA3ox1 (Q94IE3)
3. gibberellin A5 + oxygen + 2-oxoglutarate => gibberellin A6 + succinate + CO2 (EC 1.14.11.-; RXN-14327)
   enzyme: GA5 2,3 epoxidase [Triticum aestivum], encoded by GA3ox2-1 (Q3I411)
   follows step 1

Genes (2): GA3ox1, GA3ox2-1

Identifier: PWY-7232
Synonyms: GA3 and GA6 biosynthesis (plants)
Pathway class: Gibberellin biosynthesis
Linked pathways: gibberellin A20 -> gibberellin biosynthesis III (early C-13 hydroxylation)
Expected taxonomic range: Euphyllophyta
Expected taxonomic range: Euphyllophyta
